Trim29 (MGI:MGI:1919419)
Organism: Mus musculus
Type: Gene Ontology causal activity model

Annotated activities:
- Trim29 acts causally upstream of or within negative regulation of transcription by RNA polymerase II (input Pmaip1) [PMID 20368352]
- Trim29 acts causally upstream of or within negative regulation of protein localization to nucleus [PMID 20368352]
- Trim29 has p53 binding [PMID 20368352]
- Trim29 has protein binding; input Trim29 [PMID 11331580]
Other statements:
- Trim29 (located in cytoplasm) [PMID 11331580]